atrial natriuretic factor (4-23)NH2, de-Gln(18)-de-Ser(19)-de-Gly(20,22)-de-Leu(21)-
Rattus norvegicus, Comparative Toxicogenomics Database, MeSH C065367

Effects on cell and tissue processes:
- 2-(2-amino-3-methoxyphenyl)-4H-1-benzopyran-4-one inhibits the reaction [S-Nitroso-N-Acetylpenicillamine inhibits the reaction [atrial natriuretic factor (4-23)NH2, de-Gln(18)-de-Ser(19)-de-Gly(20,22)-de-Leu(21)- results in increased adenylate cyclase-inhibiting G protein-coupled receptor signaling pathway]], in Embryo, Mammalian, Aorta, Thoracic, Muscle, Smooth, Vascular, Cell Line (PMID 19252090)
- Acetylcysteine inhibits the reaction [Glucose inhibits the reaction [atrial natriuretic factor (4-23)NH2, de-Gln(18)-de-Ser(19)-de-Gly(20,22)-de-Leu(21)- results in increased adenylate cyclase-inhibiting G protein-coupled receptor signaling pathway]], in Embryo, Mammalian, Aorta, Thoracic, Muscle, Smooth, Vascular, Cell Line (PMID 18441196)
- alpha-Tocopherol inhibits the reaction [Glucose inhibits the reaction [atrial natriuretic factor (4-23)NH2, de-Gln(18)-de-Ser(19)-de-Gly(20,22)-de-Leu(21)- results in increased adenylate cyclase-inhibiting G protein-coupled receptor signaling pathway]], in Embryo, Mammalian, Aorta, Thoracic, Muscle, Smooth, Vascular, Cell Line (PMID 18441196)
- atrial natriuretic factor (4-23)NH2, de-Gln(18)-de-Ser(19)-de-Gly(20,22)-de-Leu(21)- results in increased adenylate cyclase-inhibiting G protein-coupled receptor signaling pathway, in Embryo, Mammalian, Aorta, Thoracic, Muscle, Smooth, Vascular, Cell Line (PMID 18441196, 19252090)
- diphenyleneiodonium inhibits the reaction [Glucose inhibits the reaction [atrial natriuretic factor (4-23)NH2, de-Gln(18)-de-Ser(19)-de-Gly(20,22)-de-Leu(21)- results in increased adenylate cyclase-inhibiting G protein-coupled receptor signaling pathway]], in Embryo, Mammalian, Aorta, Thoracic, Muscle, Smooth, Vascular, Cell Line (PMID 18441196)
- Glucose inhibits the reaction [atrial natriuretic factor (4-23)NH2, de-Gln(18)-de-Ser(19)-de-Gly(20,22)-de-Leu(21)- results in increased adenylate cyclase-inhibiting G protein-coupled receptor signaling pathway], in Embryo, Mammalian, Aorta, Thoracic, Muscle, Smooth, Vascular, Cell Line (PMID 18441196)
- S-Nitroso-N-Acetylpenicillamine inhibits the reaction [atrial natriuretic factor (4-23)NH2, de-Gln(18)-de-Ser(19)-de-Gly(20,22)-de-Leu(21)- results in increased adenylate cyclase-inhibiting G protein-coupled receptor signaling pathway], in Embryo, Mammalian, Aorta, Thoracic, Muscle, Smooth, Vascular, Cell Line (PMID 19252090)
